Phosphatidylethanolamine + G00141 <=> 1,2-Diacyl-sn-glycerol + G00151
KEGG reaction R05924

Equation
Phosphatidylethanolamine + G00141 <=> 1,2-Diacyl-sn-glycerol + G00151

Compounds
  Phosphatidylethanolamine (C00350, C7H12NO8PR2)
  1,2-Diacyl-sn-glycerol (C00641, C5H6O5R2)

Substrate-product pairs
  Phosphatidylethanolamine / 1,2-Diacyl-sn-glycerol (RC00017)

Pathways
  Glycosylphosphatidylinositol (GPI)-anchor biosynthesis (map00563)
  Metabolic pathways (map01100)

Enzymes
  (EC 2.7.-.-)

Orthologs
  GPI ethanolamine phosphate transferase 2/3 subunit F (PIGF, K05287): human PIGF; budding yeast GPI11; Arabidopsis AT1G16040
  ethanolamine phosphate transferase 2 subunit G (PIGG, GPI7, K05310): human PIGG; budding yeast LAS21; Arabidopsis AT2G22530
